# ZNF311
Organism: Homo sapiens
Identifier: Q5JNZ3
Protein name: Zinc finger protein 311

Regulation collected from pathway and interaction resources:
HIF1A (Hypoxia-inducible factor 1-alpha) regulates transcription of ZNF311 [HTRIdb; PMID 19828020]
Transcription factors without a cited paper, each regulates transcription of ZNF311: STAT1 [JASPAR, KEGG, PAZAR, DoRothEA confidence A]

Intercellular roles and location: intracellular